Reaction: glycoprotein-phosphatidylinositol phosphatidohydrolase
KEGG reaction R07398

Equation
6-(alpha-D-Glucosaminyl)-1-phosphatidyl-1D-myo-inositol + H2O <=> 6-(alpha-D-Glucosaminyl)-1D-myo-inositol + Phosphatidate

Compounds
* H2O (C00001, H2O)
* Phosphatidate (C00416, C5H7O8PR2)
* 6-(alpha-D-Glucosaminyl)-1-phosphatidyl-1D-myo-inositol (C04248, C17H28NO17PR2)
* 6-(alpha-D-Glucosaminyl)-1D-myo-inositol (C15658, C12H23NO10)

Substrate-product pairs
* Phosphatidate / 6-(alpha-D-Glucosaminyl)-1-phosphatidyl-1D-myo-inositol (RC00005)
* 6-(alpha-D-Glucosaminyl)-1-phosphatidyl-1D-myo-inositol / 6-(alpha-D-Glucosaminyl)-1D-myo-inositol (RC00078)

Enzymes
* glycosylphosphatidylinositol phospholipase D (EC 3.1.4.50)

Comment
* Same as: R06623

Cross-references
* RHEA: 10835
